Caption: Algorithm for determining exercise intensity and levels of supervision. The pathway is intended to stratify individuals to higher (red), intermediate (yellow) or lower (green) condition complexity, which provides insight into the level of supervision and guidance that individuals may need to successfully engage in exercise and informs referrals. OPD, outpatient department; PAH, Princess Alexandra Hospital; YMCA, Young Men's Christian Association.
Paper: Telehealth cancer-related fatigue clinic model for cancer survivors: a pilot randomised controlled trial protocol (the T-CRF trial). Rahul Ladwa, et al. BMJ Open. 2022;12(5):e059952. PMC9114967, F2
Pathway figure: Telehealth cancer-related fatigue clinic model for cancer survivors: a pilot randomised controlled trial protocol (the T-CRF trial)
